Curated chemical-gene interactions, Comparative Toxicogenomics Database
Organism: Rattus norvegicus

Interactions in context:
- the compound results in decreased activity of [SCNN1A protein binds to SCNN1B protein binds to SCNN1G protein] (PMID 16027156)

Compound: Bromides (MeSH D001965)
